nkl (ZFIN:ZDB-GENE-070117-2224)
GO-CAM causal activity model. Organism: Danio rerio.

Annotated activities:
- ZDB-GENE-070117-2224 acts causally upstream of or within developmental pigmentation [PMID 9007256]